Enzyme: (E,E)-germacrene B synthase
EC 4.2.3.71
Class: Lyases > Carbon-oxygen lyases > Acting on phosphates
Systematic name: (2E,6E)-farnesyl-diphosphate diphosphate-lyase [(E,E)-germacrene-B-forming]

## Reaction
- (2E,6E)-farnesyl diphosphate = (E,E)-germacrene B + diphosphate

## Reactions in KEGG
- trans,trans-Farnesyl diphosphate <=> Germacrene B + Diphosphate (R08545)

## Substrates
- (2E,6E)-farnesyl diphosphate

## Products
- (E,E)-germacrene B; diphosphate

## Pathways
- Sesquiterpenoid and triterpenoid biosynthesis (map00909)

## Orthologs
- (E,E)-germacrene B synthase (SSTLH1, K15801)

## History
- EC 4.2.3.71 created 2011

## References
- van Der Hoeven RS et al. Genetic control and evolution of sesquiterpene biosynthesis in Lycopersicon esculentum and L. hirsutum. Plant Cell 12:2283-94 (2000) PMID:11090225
